Organisms with evidence: Chlamydomonas reinhardtii
Source: PlantCyc 17.0

Reaction steps:
1. S-adenosyl-L-methionine + a 1,2-diacyl-sn-glycerol => a diacylglycerolhomoserine + S-methyl-5'-thioadenosine + H+
   enzyme: diacylglycerol 3-amino-3-carboxypropyl transferase [Chlamydomonas reinhardtii], encoded by Cre07.g324200; evidence: PMID 15701786. Note: Multidomain fusion of bacterial BtaA and BtaB-like domains for synthesis of the major extraplastidic lipid diacylglyceryl-N,N,N-trimethylhomoserine. MapMan: 16.4.2 secondary metabolism.N misc.betaine MapMan: 11.3 lipid metabolism.Phospholipid synthesis
2. 3 S-adenosyl-L-methionine + a diacylglycerolhomoserine => a diacylglyceryl-N,N,N-trimethyl-L-homoserine + 3 S-adenosyl-L-homocysteine + 3 H+ (EC 2.1.1)
   enzyme: diacylglycerolhomoserine N,N,N-trimethyltransferase [Chlamydomonas reinhardtii], encoded by Cre07.g324200; evidence: PMID 15701786. Note: Multidomain fusion of bacterial BtaA and BtaB-like domains for synthesis of the major extraplastidic lipid diacylglyceryl-N,N,N-trimethylhomoserine. MapMan: 16.4.2 secondary metabolism.N misc.betaine MapMan: 11.3 lipid metabolism.Phospholipid synthesis

Genes (1): Cre07.g324200

The pathway described above is: diacylglyceryl-N,N,N-trimethylhomoserine biosynthesis

Identifier: PWY-6795
Pathway class: Fatty Acid and Lipid Biosynthesis
Expected taxonomic range: Eukaryota; Bacteria
References: PMID 16095555, 7077145, 11331765, 4367424

Summary:
Background Polar lipids are essential components of all biological membranes. Glycerolipids are the most common and contain a diacylglycerol moiety to which a polar head group is attached. A head group can be a carbohydrate moiety, as in the plant galactolipids or a phosphorylester as in the glycerophospholipids. Betaine lipids are a third class of glycerolipids in which a quaternary amine alcohol is bound in an ether linkage to the diacylglycerol moiety. They are non-phosphorous glycerolipid analogs of a phosphatidylcholine [PMID 11331765]. About this Pathway The betaine lipid diacylglycerol-NNN-trimethylhomoserine (DGTS) and a closely related isoform diacylglycerol-O-2'-hydroxymethyl N,N,N,-trimethyl-β-alanine were discovered in the unicellular alga Ochromonas danica [PMID 4367424]. The biosynthesis of these lipids has been studied in phosphate starved cells of the purple bacterium Rhodobacter sphaeroides. DGTS has also been found in the green alga Chlamydomonas reinhardtii and other lower plants and fungi, and may take the place of phosphatidylcholine in the membranes of these organisms. Specifically, DGTS has been found to be a significant polar acyl lipid of the chloroplast thylakoid membrane in Chlamydomonas reinhardtii [PMID 7077145]. However, it is also present in the cellular fraction. Cellular DGTS contains a greater proportion of C-20 and equal amounts of saturated and tetraene fatty acids. The DGTS of the thylakoids is richer in trienes.
